MNXR160653: Transport of PheLysAla, Extracellular

Reaction: PMF (MNXM01) [side 1] + Phenylalanyl-Lysyl-Alanine (MNXM744837) [side 1] = PMF (MNXM01) [side 2] + Phenylalanyl-Lysyl-Alanine (MNXM744837) [side 2]
Mass and charge balanced. Transport between compartments.
Compounds:
- PMF (MNXM01; mnx:PMF), H, charge 1, SMILES [H+]
- Phenylalanyl-Lysyl-Alanine (MNXM744837; biggM:phelysala), C18H29N4O4, charge 1, SMILES C[C@@H](NC(=O)[C@H](CCCC[NH3+])NC(=O)[C@H](N)CC1=CC=CC=C1)C(=O)O

The same reaction in each source database:
- BiGG PHELYSALAt (Transport of PheLysAla, Extracellular): H+ [cytosol] + Phenylalanyl-Lysyl-Alanine [cytosol] = H+ [extracellular] + Phenylalanyl-Lysyl-Alanine [extracellular]
- VMH PHELYSALAt: h [extracellular] + Phenylalanyl-Lysyl-Alanine [extracellular] => h [cytosol] + Phenylalanyl-Lysyl-Alanine [cytosol]
